A compound

Properties
Formula: C20H24O4
Exact mass: 328.1675
Mol weight: 328.40

Reactions
UDP-glucose + this compound <=> UDP + beta-D-Glucosyl crocetin (R09757, EC 2.4.1.271)
Crocetin dialdehyde <=> this compound (R12135)

Pathways
Biosynthesis of various plant secondary metabolites (map00999)
Metabolic pathways (map01100)
Biosynthesis of secondary metabolites (map01110)

Modules
Crocin biosynthesis, crocetin => crocin (M00900)

Classification
Lipids > PR  Prenol lipids > PR01 Isoprenoids > PR0104 C20 isoprenoids (diterpenes) > PR010401 Acyclic diterpenoids
Phytochemical compounds > Terpenoids > Carotenoids and apocarotenoids > Apocarotenoids
Risk category of Japanese OTC drugs > Third-class OTC drugs > Inorganic and organic chemicals > this compound
Secondary metabolites in pathway maps [br08011.html] > Biosynthetic pathways and modules of secondary metabolites

This compound is Crocetin.
KEGG compound C08588
Also called: 8,8'-Diapocarotene-8,8'-dioic acid

Comment
Same as: D11912

Cross-references
CAS: 27876-94-4
PubChem: 10781
LIPIDMAPS: LMPR0104010020
KNApSAcK: C00003768
NIKKAJI: J17.159J
